Interplay Between Glucose Metabolism and Chromatin Modifications in Cancer
Interplay Between Glucose Metabolism and Chromatin Modifications in Cancer. Rui Ma, et al. Front Cell Dev Biol. 2021;9:654337. PMC8110832, F1

The effect of glycolysis and gluconeogenesis on tumor cell proliferation. Cancer cells have increased glucose uptake, leading to accelerated glycolysis and biomass accumulation. The high expression of GLUT1, HK2, PGI, PFK, Aldolase, GAPDH, and PKM2 significantly accelerates aerobic glycolysis. Increased lactate dehydrogenase (LDH) activity and decreased pyruvate dehydrogenase (PDC) activity result in increased lactate export, attenuated TCA cycle and diversion of glycolysis to pentose phosphate pathway (PPP). HK2 not only directly binds to mTORC1 to activate autophagy, but also interacts with VDAC to protect tumor cells from apoptosis. PGI inhibits cell apoptosis by inhibiting the expression of Apaf-1 and caspase-9 and activating the PI3K/Akt signaling pathway. Acetylated nuclear GAPDH promotes tumorigenesis by activating p300 and promoting p53 expression. Aldolase promotes cell cycle progression through the EGFR/MAPK signaling pathway, and activates AMPK to maintain tumor cell survival in glucose deficiency. Nuclear PKM2 performs a variety of non-metabolic functions to promote cell cycle progression. Low expression of pyruvate carboxylase (PC), the key enzyme of gluconeogenesis, is essential for the proliferation of some cancer cells. PC is essential for the synthesis of fatty acid and glycerol in cancer cells. The low expression of the key enzyme PEPCK of gluconeogenesis is beneficial for the proliferation of cancer cells. FBPase acts as a tumor suppressor and inhibits the proliferation of tumor cells. G6PT promotes the invasion of glioblastoma by interacting with MT1-MMP. HK2, hexokinase 2; G-6-P, glucose-6-phosphate; PGI, phosphoglucose isomerase; F-6-P, fructose-6-phosphate; FBP, fructose-1,6-biphosphate; G-3-P, glyceraldehyde-3-phosphate; 3-P-G, 3-phosphoglycerate; GAPDH, Glyceraldehyde-3-phosphate dehydrogenase; PKM2, Pyruvate kinase M2; LDH, lactate dehydrogenase; PC, Pyruvate carboxylase; PCK1/2, phosphoenolpyruvate carboxykinase 1/2; PDC, pyruvate dehydrogenase complex; PEP, phosphoenolpyruvate; PKM2, pyruvate kinase M2; FBPase, fructose-1,6-bisphosphatase; G6Pase, glucose-6-phosphatase.

Candidate Homo sapiens genes, from OCR of the figure and alias matching: HK2, GAPDH, EGFR, PCK1, CTNNB1
